Listeria monocytogenes 10403S: enzymatic reactions outside pathways, EC 1.5

Source: 10403s_RastCyc

Reactions:
- FMNH2 + NAD(P)+ <=> FMN + NAD(P)H + 2 H+ (EC 1.5.1.39; FMNREDUCT-RXN)
   enzyme: FMN reductase (EC 1.5.1.29), encoded by LMRG_01492
- FMNH2 + NAD+ <=> FMN + NADH + 2 H+ (EC 1.5.1.42; RXN-9510)
   enzyme: NADH:flavin oxidoreductase, encoded by LMRG_01777
